Organism: Homo sapiens
Source: CollecTRI2
Regulator class: transcription cofactor
Content: signed links from curated resources and from text mining of abstracts (ExTRI2); counts in brackets are statements of an increase or a decrease

Activated targets (43):
- ADAM17 (ADAM metallopeptidase domain 17): ExTRI2 (3 up, 0 down); PMID 19854762, 19949420, 20061048
- APOA1 (apolipoprotein A1): ExTRI2; PMID 34163218
- AREG (amphiregulin): ExTRI2 (3 up, 0 down); PMID 20856228
- CALR (calreticulin): ExTRI2; PMID 28565882
- CASP2 (caspase 2): ExTRI2 (2 up, 0 down); PMID 21107704
- CASP8 (caspase 8): ExTRI2; PMID 21107704
- CCNB1 (cyclin B1): ExTRI2; PMID 32154176
- CTSB (cathepsin B): ExTRI2; PMID 32154176
- CXCL1 (C-X-C motif chemokine ligand 1): ExTRI2; PMID 36935549
- CXCL11 (C-X-C motif chemokine ligand 11): ExTRI2; PMID 36935549
- CXCL8 (C-X-C motif chemokine ligand 8): ExTRI2 (2 up, 0 down); PMID 36935549, 20856228
- CXCL9 (C-X-C motif chemokine ligand 9): ExTRI2; PMID 36935549
- DDIT3 (DNA damage inducible transcript 3): ExTRI2; PMID 36539104
- FCGR1A (Fc gamma receptor Ia): ExTRI2; PMID 37432743
- FOS (Fos proto-oncogene, AP-1 transcription factor subunit): ExTRI2; PMID 32913538
- HMCN1 (hemicentin 1): ExTRI2 (2 up, 0 down); PMID 19190085
- HMGB1 (high mobility group box 1): ExTRI2; PMID 22248244
- HSPA5 (heat shock protein family A (Hsp70) member 5): ExTRI2; PMID 36539104, 36371565
- IL1B (interleukin 1 beta): ExTRI2 (3 up, 0 down); PMID 35770730, 26314292
- IL2 (interleukin 2): ExTRI2 (2 up, 0 down); PMID 12646630
- IL34 (interleukin 34): ExTRI2; PMID 31823505
- IL37 (interleukin 37): ExTRI2; PMID 24449583
- IL6 (interleukin 6): ExTRI2 (4 up, 0 down); PMID 36935549, 32913538, 31353628, 20856228
- JUN (Jun proto-oncogene, AP-1 transcription factor subunit): ExTRI2, GOA (2 up, 0 down); PMID 23077300, 32913538
- KEAP1 (kelch like ECH associated protein 1): ExTRI2; PMID 34929478, 31852783
- LAMP3 (lysosome associated membrane protein 3): ExTRI2; PMID 32939030
- MAP1LC3A (microtubule associated protein 1 light chain 3 alpha): ExTRI2; PMID 36539104
- MAPK1 (mitogen-activated protein kinase 1): ExTRI2; PMID 32913538
- MCL1 (MCL1 apoptosis regulator, BCL2 family member): ExTRI2; PMID 26488112
- MMP9 (matrix metallopeptidase 9): ExTRI2; PMID 15316122
- MYC (MYC proto-oncogene, bHLH transcription factor): ExTRI2; PMID 37439386, 24567374
- OAS1 (2'-5'-oligoadenylate synthetase 1): ExTRI2; PMID 35779335
- PRKAA1 (protein kinase AMP-activated catalytic subunit alpha 1): ExTRI2; PMID 36539104
- S100A10 (S100 calcium binding protein A10): ExTRI2; PMID 32154176
- S100A4 (S100 calcium binding protein A4): ExTRI2; PMID 32154176, 37090702
- SIGLEC1 (sialic acid binding Ig like lectin 1): ExTRI2; PMID 28501799
- SOD1 (superoxide dismutase 1): ExTRI2; PMID 35866990
- STAT3 (signal transducer and activator of transcription 3): ExTRI2; PMID 33508433, 29859926
- STK3 (serine/threonine kinase 3): ExTRI2; PMID 37478825
- TGFB1 (transforming growth factor beta 1): ExTRI2; PMID 22013113
- TNF (tumor necrosis factor): ExTRI2; PMID 36935549
- TRIB2 (tribbles pseudokinase 2): ExTRI2; PMID 32913538
- USP42 (ubiquitin specific peptidase 42): ExTRI2; PMID 35779335

Repressed targets (55):
- ACACA (acetyl-CoA carboxylase alpha): ExTRI2; PMID 37937648
- ATG5 (autophagy related 5): ExTRI2; PMID 37083684
- BCL2 (BCL2 apoptosis regulator): ExTRI2 (0 up, 2 down); PMID 22178074, 33508433
- BIRC3 (baculoviral IAP repeat containing 3): ExTRI2; PMID 21107704
- CACNA1C (calcium voltage-gated channel subunit alpha1 C): ExTRI2; PMID 37227349
- CCNA2 (cyclin A2): ExTRI2; PMID 21363963
- CCNE1 (cyclin E1): ExTRI2 (0 up, 2 down); PMID 34769053
- CCNE2 (cyclin E2): ExTRI2; PMID 34769053
- CD274 (CD274 molecule): ExTRI2 (0 up, 2 down); PMID 38040417, 34130052
- CDKN1A (cyclin dependent kinase inhibitor 1A): ExTRI2; PMID 32023548, 35226825, 37211848
- CFLAR (CASP8 and FADD like apoptosis regulator): ExTRI2 (0 up, 3 down); PMID 22288650
- CHEK1 (checkpoint kinase 1): ExTRI2 (2 up, 2 down); PMID 35048968
- CRP (C-reactive protein): ExTRI2; PMID 32880228
- CTNNB1 (catenin beta 1): ExTRI2; PMID 37439386, 37771771
- DCTN6 (dynactin subunit 6): ExTRI2; PMID 33508433, 16880511
- DDX41 (DEAD-box helicase 41): ExTRI2; PMID 23222971, 27502187
- E2F1 (E2F transcription factor 1): ExTRI2 (0 up, 2 down); PMID 34769053
- ELAVL1 (ELAV like RNA binding protein 1): ExTRI2; PMID 31103853, 36968077
- ERG (ETS transcription factor ERG): ExTRI2; PMID 27296897
- EZH1 (enhancer of zeste 1 polycomb repressive complex 2 subunit): ExTRI2 (0 up, 2 down); PMID 34856418
- FAIM2 (Fas apoptotic inhibitory molecule 2): ExTRI2 (0 up, 3 down); PMID 26398169, 35468884
- FASN (fatty acid synthase): ExTRI2; PMID 37937648
- GMPS (guanosine monophosphate synthase): ExTRI2; PMID 32005234, 24462112
- HNRNPA2B1 (heterogeneous nuclear ribonucleoprotein A2/B1): ExTRI2; PMID 37716979
- IFI16 (interferon gamma inducible protein 16): ExTRI2 (0 up, 2 down); PMID 33061806
- IFNA1 (interferon alpha 1): ExTRI2 (0 up, 2 down); PMID 21183682, 29385873
- IFNB1 (interferon beta 1): ExTRI2 (1 up, 5 down); PMID 22479513, 24485101, 20709399, 34565210
- IKBKB (inhibitor of nuclear factor kappa B kinase subunit beta): ExTRI2 (0 up, 3 down); PMID 20627395, 19675099
- IRF3 (interferon regulatory factor 3): ExTRI2 (1 up, 2 down); PMID 22402340, 32913538, 19265157, 24485101
- IRF7 (interferon regulatory factor 7): ExTRI2 (1 up, 1 down); PMID 22402340, 32913538, 23455675
- IRF8 (interferon regulatory factor 8): ExTRI2; PMID 28592884, 22402340
- KCNH2 (potassium voltage-gated channel subfamily H member 2): ExTRI2 (0 up, 2 down); PMID 27296897, 27030700, 20696018, 34552948
- MICALL2 (MICAL like 2): ExTRI2; PMID 36307841
- MLXIPL (MLX interacting protein like): ExTRI2; PMID 37937648
- NFE2L2 (NFE2 like bZIP transcription factor 2): ExTRI2 (3 up, 2 down); PMID 34929478, 31852783
- NUP62 (nucleoporin 62): ExTRI2 (2 up, 1 down); PMID 36539104, 31852783
- PAWR (pro-apoptotic WT1 regulator): ExTRI2; PMID 27830973
- PDGFRB (platelet derived growth factor receptor beta): ExTRI2 (0 up, 2 down); PMID 37175489
- PHB1 (prohibitin 1): ExTRI2; PMID 30886235
- PTMA (prothymosin alpha): ExTRI2; PMID 30719818
- PTPN22 (protein tyrosine phosphatase non-receptor type 22): ExTRI2; PMID 36900045
- SALL1 (spalt like transcription factor 1): ExTRI2; PMID 29511085
- SALL4 (spalt like transcription factor 4): ExTRI2; PMID 29511085
- SAMHD1 (SAM and HD domain containing deoxynucleoside triphosphate triphosphohydrolase 1): ExTRI2; PMID 31797533
- SETD7 (SET domain containing 7, histone lysine methyltransferase): ExTRI2 (0 up, 2 down); PMID 32102992
- SLC5A2 (solute carrier family 5 member 2): ExTRI2; PMID 35662245
- SNAI1 (snail family transcriptional repressor 1): ExTRI2 (1 up, 1 down); PMID 33508433, 37439386, 37838280
- SREBF1 (sterol regulatory element binding transcription factor 1): ExTRI2; PMID 36694250, 37937648
- TP53 (tumor protein p53): ExTRI2 (0 up, 4 down); PMID 32005234, 31103853, 32678213, 33508433
- VDAC2 (voltage dependent anion channel 2): ExTRI2; PMID 36797289
- VPS28 (VPS28 subunit of ESCRT-I): ExTRI2; PMID 37565750
- XIAP (X-linked inhibitor of apoptosis): ExTRI2; PMID 21107704
- YAP1 (Yes1 associated transcriptional regulator): ExTRI2; PMID 37884520
- YWHAZ (tyrosine 3-monooxygenase/tryptophan 5-monooxygenase activation protein zeta): ExTRI2 (0 up, 2 down); PMID 29673441
- ZHX3 (zinc fingers and homeoboxes 3): ExTRI2; PMID 33440047

Targets with no sign in the literature, given a positive sign by the database's default rules (29):
- ULK1 (unc-51 like autophagy activating kinase 1): ExTRI2; PMID 36372898
- ALDH1A1 (aldehyde dehydrogenase 1 family member A1): ExTRI2; PMID 32225170
- ANXA2 (annexin A2): ExTRI2; PMID 33414451
- RGS2 (regulator of G protein signaling 2): ExTRI2; PMID 33440047
- BST2 (bone marrow stromal cell antigen 2): ExTRI2; PMID 30249485
- SHMT2 (serine hydroxymethyltransferase 2): ExTRI2; PMID 34343498
- CDH1 (cadherin 1): ExTRI2; PMID 37439386
- UBE2L3 (ubiquitin conjugating enzyme E2 L3): ExTRI2; PMID 36502938
- MAVS (mitochondrial antiviral signaling protein): ExTRI2; PMID 29743353
- RNY1 (RNA, Ro60-associated Y1): ExTRI2; PMID 1383550
- TNFRSF12A (TNF receptor superfamily member 12A): ExTRI2; PMID 28620393
- PIGR (polymeric immunoglobulin receptor): ExTRI2; PMID 34638806
- TRIM5 (tripartite motif containing 5): ExTRI2; PMID 18312418
- CD14 (CD14 molecule): ExTRI2; PMID 37250795
- AXIN2 (axin 2): ExTRI2; PMID 37439386
- RBM14 (RNA binding motif protein 14): ExTRI2; PMID 24567374
- PTEN (phosphatase and tensin homolog): ExTRI2; PMID 30719818
- TXNIP (thioredoxin interacting protein): ExTRI2; PMID 32023548, 37211848
- ADGRL1 (adhesion G protein-coupled receptor L1): ExTRI2; PMID 31339586
- TNFSF12 (TNF superfamily member 12): ExTRI2; PMID 28620393
- MALAT1 (metastasis associated lung adenocarcinoma transcript 1): ExTRI2; PMID 33784500
- IRF5 (interferon regulatory factor 5): ExTRI2; PMID 22402340, 25084355
- VPS72 (vacuolar protein sorting 72 homolog): ExTRI2; PMID 36631007
- GSK3B (glycogen synthase kinase 3 beta): ExTRI2; PMID 37439386
- CDH2 (cadherin 2): ExTRI2; PMID 37439386
- NT5E (5'-nucleotidase ecto): ExTRI2; PMID 36608132
- CCND1 (cyclin D1): ExTRI2; PMID 37439386
- CEBPA (CCAAT enhancer binding protein alpha): ExTRI2; PMID 21399661
- BRCA1 (BRCA1 DNA repair associated): ExTRI2; PMID 37864041

Regulator: TRIM21 (tripartite motif containing 21)
